Peptidase
Organism: Homo sapiens
Source: Wang, function

Members (6):
1. CFB, DHH, FURIN, IHH, LPA, SENP2